Organism: Homo sapiens
Type: enzyme
Location: Cell membrane; Multi-pass membrane protein
General function: Involved in G-protein coupled receptor protein signaling pathway
Specific function: Beta-adrenergic receptors mediate the catecholamine- induced activation of adenylate cyclase through the action of G proteins. The beta-2-adrenergic receptor binds epinephrine with an approximately 30-fold greater affinity than it does norepinephrine
Domains: 7tm_1 (PF00001)

Associated metabolites
Norepinephrine (PMID 17139284, 17016423, 9666280, 7969507, 11504801, 9464897, 19110970, 18064417); Salbutamol; Pseudoephedrine; Epinephrine; Propranolol; Betaxolol (PMID 10080340); Timolol (PMID 11752352, 16205624, 8103526, 9730867, 8719802, 9088585, 10592235); Dipivefrin (PMID 11752352, 17622774, 17417877, 17597612); Sotalol (PMID 11815381, 15060759, 19259968, 8095397, 2865685); Carteolol (PMID 1349493, 15526107, 11752352); Labetalol (PMID 1361547, 2907566, 11752352, 6355664, 19879818, 8104240, 7684671); Bisoprolol (PMID 14757145, 15526107, 1968697, 2439795, 2886573); Orciprenaline (PMID 10490901, 3168573, 2870555, 8760245, 10973730, 11752352); Dobutamine (PMID 9279221); Alprenolol (PMID 2439825, 2859531, 2871880); Ritodrine (PMID 11311067, 12871140, 1332478, 1976401, 8059831, 11752352); Terbutaline (PMID 10226872, 11120594, 11256987, 11675405, 12569076, 11752352, 20674738, 18782903, 1358833, 2062329); Phenoxybenzamine (PMID 11395517); Salmeterol (PMID 10471277, 11250877, 11516429, 12897749, 1359777, 11752352); Pindolol (PMID 16574446, 1666931, 1678274, 1687398, 1979630, 11752352); Formoterol (PMID 12090787, 14662724, 16432501, 2544117, 7675115, 11752352, 9506248, 14720051, 18686730, 1718682, 17594727); Isoproterenol (PMID 12963495, 14656380, 14752060, 15105445, 15151902, 11752352, 10722); Arbutamine (PMID 8723169); 8-Hydroxycarvedilol (PMID 12360591, 12398570, 14764656, 1712335); Desipramine (PMID 7816863, 8741184, 8988485, 17417877, 17558518); Acebutolol (PMID 16268148, 10433496, 8968966); Nadolol (PMID 11752352, 7981009, 17622774, 8574280, 1349493, 10433496); Levobunolol (PMID 11752352, 6147147, 11572462, 7928182, 1351412, 2892662, 2891463); Metipranolol (PMID 17139284, 17016423, 2895037, 2876128, 12967722, 2885244); Arformoterol (PMID 14725487, 17594727, 17352511, 20406080, 16022567, 18501650, 17472819, 11752352); Fenoterol (PMID 11730729, 16324695, 6203844, 8777955, 8911881, 11752352); Pirbuterol (PMID 17260025, 7053311, 8945911, 11752352); Bevantolol (PMID 17628611); Penbutolol (PMID 16716, 8098761, 8982649, 11224195, 2446632); Procaterol (PMID 12428391, 15069780, 1682484, 1684063, 1968366, 11752352); Clenbuterol (PMID 11720783, 12388476, 1322047, 1685013, 17449161, 11752352); Bambuterol (PMID 8223836, 3262993, 12065188, 8885698, 18065099, 20012638, 11752352); Oxprenolol (PMID 17139284, 17016423, 7882570, 9509999, 11311890); Nebivolol (PMID 12795776); Indacaterol (PMID 16022567); Droxidopa (PMID 9464897, 9666280, 7969507, 19110970, 18064417); Bopindolol (PMID 16574446, 1666931, 1678274, 1687398, 1979630, 11752352); Bupranolol (PMID 12606631); Carazolol

Gene Ontology
Component: integral to membrane; intrinsic to membrane; membrane part; cell part
Function: g-protein coupled receptor activity; g-protein coupled amine receptor activity; adrenergic receptor activity; beta-adrenergic receptor activity; beta2-adrenergic receptor activity; molecular transducer activity; signal transducer activity; receptor activity; transmembrane receptor activity
Process: signaling; g-protein coupled receptor protein signaling pathway; cell surface receptor linked signaling pathway; signaling pathway

References
PMID 14702039, PMID 15489334, PMID 17525332, PMID 9924018, PMID 3026848, PMID 3034889, PMID 3033609, PMID 3025863, PMID 2823249, PMID 8383511, PMID 11246467, PMID 2831218, PMID 2540197, PMID 8521811, PMID 7822302, PMID 9388255, PMID 10499588, PMID 11146000, PMID 12142540, PMID 19424180, PMID 17952055, PMID 17962520, PMID 18547522, PMID 7915137, PMID 7706471

Protein: Beta-2 adrenergic receptor (gene ADRB2, UniProt P07550, HMDBP01634, locus 5q31-q32); also called Beta-2 adrenoceptor, Beta-2 adrenoreceptor